Mir1948 (MGI:MGI:3837020)
Organism: Mus musculus
Type: Gene Ontology causal activity model

Annotated activities:
- Mir1948 acts causally upstream of or within cellular response to amino acid stimulus (occurs in liver) [direct assay: PMID 20548288]